Organism: Chlamydia abortus (strain DSM 27085 / S26/3) (Chlamydophila abortus)

Sub-pathway: malonyl-CoA from acetyl-CoA
Step 1 of 1: Acetyl-coenzyme A carboxylase carboxyl transferase subunit alpha, gene accA (CAB367), UniProt Q5L6A8, EC 2.1.3.15
  N(6)-carboxybiotinyl-L-lysyl-[protein] + acetyl-CoA = N(6)-biotinyl-L-lysyl-[protein] + malonyl-CoA [RHEA:54728]
  Location: Cytoplasm
  Evidence for the pathway: by sequence model

Pathway: malonyl-CoA biosynthesis (lipid metabolism) in Chlamydia abortus (strain DSM 27085 / S26/3) (Chlamydophila abortus).
